1-BETA-D-GALACTOSYL-2-2-HYDROXYACYLS (cpd21773) in ModelSEED biochemistry

formula C26H49NO9R, charge 1; SMILES *C(=O)C(O)[NH2+]C(CO[C@@H]1O[C@H](CO)[C@H](O)[C@H](O)[C@H]1O)C(O)/C=C/CCCCCCCCCCCCC

Synonyms: a 1-(beta-D-galactosyl)-2-(2-hydroxyacyl)sphingosine

MetaCyc 1-BETA-D-GALACTOSYL-2-2-HYDROXYACYLS

Formed in:
- UDP-galactose + 2-2-HYDROXYACYLSPHINGOSINE <=> UDP + H+ + 1-BETA-D-GALACTOSYL-2-2-HYDROXYACYLS (rxn17599, EC 2.4.1.45)
- 2-2-HYDROXYACYLSPHINGOSINE + UDP-D-galactopyranose <=> UDP + H+ + 1-BETA-D-GALACTOSYL-2-2-HYDROXYACYLS (rxn43588, EC 2.4.1.47)